CYK3 (SGD:S000002275)
Organism: Saccharomyces cerevisiae S288C
Type: Gene Ontology causal activity model

Annotated activities:
- CYK3 has enzyme regulator activity [genetic interaction: PMID 22956544]
- CYK3 acts in secondary cell septum biogenesis [physical interaction: PMID 19528296]
Other statements:
- CYK3 (located in cellular bud neck contractile ring) [direct assay: PMID 21498574]
- CYK3 (located in cellular bud neck) [direct assay: PMID 21498574]
- CYK3 (located in cellular bud neck) [high throughput direct assay: PMID 22842922]
- CYK3 (located in cytoplasm) [high throughput direct assay: PMID 14562095]
- CYK3 (located in nucleus) [high throughput direct assay: PMID 22842922]
- CYK3 (part of HICS complex) [physical interaction: PMID 22623719]